D-alanine degradation in Escherichia fergusonii (strain ATCC 35469 / DSM 13698 / CCUG 18766 / IAM 14443 / JCM 21226 / LMG 7866 / NBRC 102419 / NCTC 12128 / CDC 0568-73)

Class: Amino-acid degradation

Sub-pathway: NH(3) and pyruvate from D-alanine
Step 1 of 1: D-amino acid dehydrogenase, gene dadA (EFER_1766), UniProt B7LSJ5, EC 1.4.99.-
  a D-alpha-amino acid + A + H2O = a 2-oxocarboxylate + AH2 + NH4(+) [RHEA:18125]
  Cofactors: FAD
